Possible Homo sapiens genes, matched automatically to the figure's text: WDTC1

Caption: Simplified schematic of major energy pathways in the brain include glycolysis, which takes places in the cytosol and produces pyruvate, which enters mitochondria and is converted into acetyl CoA that enters the TCA cycle. Alternatively, pyruvate can stay in the cytosol and is converted into lactate that is exported out of the cell. The pentose phosphate pathway (PPP) takes place in the cytosol and is an alternative energy pathway that can be up-regulated after injury; it is an important source of NADPH used to produce the reduced form of glutathione (GSH) for preventing oxidative stress.
Paper: 13C-labelled microdialysis studies of cerebral metabolism in TBI patients. Keri L.H. Carpenter, et al. Eur J Pharm Sci. 2014 Jun 16;57(100):87-97. PMC4013834, F1
Pathway figure: Simplified schematic of major energy pathways in the brain include glycolysis, which takes places in the cytosol and produces pyruvate, which enters mitochondria and is converted into acetyl CoA that enters the TCA cycle
